Pathway figure: Link between Oxidative Stress, Mitochondrial Dysfunction and Neuroinflammation in the Pathophysiology of Alzheimer’s Disease: Therapeutic Implications and Future Perspectives
Paper: The Link between Oxidative Stress, Mitochondrial Dysfunction and Neuroinflammation in the Pathophysiology of Alzheimer’s Disease: Therapeutic Implications and Future Perspectives. Maria Carolina Jurcău, et al. Antioxidants (Basel). 2022 Nov;11(11):2167. PMC9686795, F1
Possible Homo sapiens genes, matched automatically to the figure's text: LRRK2, PINK1, FIS1, NBR1, TAX1BP1, ULK1, ATG101, ATG13, ATG14, AMBRA1

Caption: PINK1 accumulates on the OMM of damaged mitochondria, followed by recruitment and phosphorylation of Parkin which ubiquitinates OMM proteins such as the translocase of the outer mitochondrial membrane 20 (TOM20) and mitofusins (Mfn1 and Mfn2). The pre-initiation complex containing ULK1 (Unc 51-like kinase 1), Atg (autophagy related proteins) 13 and 101 and FIP200 (focal adhesion kinase family interacting partner 200) is activated, followed by recruitment of phosphatidyl inositide 3 kinase (PI3K), Atg14, beclin 1, AMBRA1 (autophagy and beclin 1 regulator 1), vascular sorting proteins Vsp34 and 15, and LC3 (light chain 3) leading to generation of phosphatidyl inositol-3-phosphate (PI3P). The ubiquitinated OMM proteins recruit autophagy adaptor proteins (NRB1—neighbor of BRCA1 gene 1 protein, optineurin, TAX1BP1—Tax 1 binding protein 1, NDP52—nuclear dot protein 52, p62), which interact with LC3 leading to closure of the of the phagophore and formation of the autophagosome. Rab7, a lysosome-associated small GTPase, LRRK2 (leucine rich repeat kinase 2) and LAMP2 (lysosome-associated membrane protein 2) mediate fusion of the autophagosomes with lysosomes. In AD, Aβ can be internalized by mitochondria via TOM, damaging the organelle, while cytoplasmic Aβ decreases the levels of PINK1 and parkin, thereby impairing the mitophagy pathway.
